Pathway figure: Effects of hypoxic training on glucose and lipid metabolism
Paper: Hypoxic Training in Obese Mice Improves Metabolic Disorder. Ru Wang, et al. Front Endocrinol (Lausanne). 2019;10:527. PMC6694298, F5

Caption: Effects of hypoxic training on glucose and lipid metabolism. Changes of metabolites in response to hypoxic training in mice (A). Data are shown as mean ± SEM, n = 8, *p < 0.05, **p < 0.01. (B) Summary of metabolic pathways associated with hypoxia training intervention. The italic metabolite represents the undetected metabolite, and the red font is the significantly increased metabolite of Group D vs. Group A. The pink box is glucose metabolism pathway, and the yellow box is lipid metabolism pathway.
